Neuronal nicotinic acetylcholine receptor complex, alpha7
Organism: Mus musculus
Complex Portal accession: CPX-234
Also called: neuronal nicotinic cholinergic receptor complex, alpha7; ionotropic acetylcholine receptor complex; neuronal nicotinic acetylcholine-gated receptor complex; neuronal nicotinic acetylcholine-gated cation channel complex; neuronal nicotinic acetylcholine-gated receptor-channel complex; neuronal nicotinic acetylcholine-gated ion channel complex; neuronal acetylcholine receptor; alpha7
Assembly: Homopentamer

A ligand-gated ion channel receptor complex that is sensitive to endogenous achetylcholine and exogenous agonists such as nicotine and alpha-bungarotoxin. Ligand binding causes a conformational change of the receptor resulting in the formation of a pore that is permeable to Na+ and/or Ca2+ (inward) and K+ (outward) thereby depolarising the neuron. Mediates fast, short-lived, mainly presynaptic, transmission of neurotransmitters. Found in the Central Nervous System (fore- and midbrain, cerebellum, hippocampus, hypothalamus) and autonomic ganglia (e.g. ciliary ganglia) and retina. Also located non-synaptically. Suppresses inflammatory responses and is up-regulated by pro-inflammatory cytokines, such as TNF-alpha. Promotes endothelial proliferation.

Properties: Homopentamer. The alpha subunit always supplies the ‘plus’-side of the ligand binding interface and determines ligand affinity whilst any subunit can supply the ‘minus’-binding side which determines ligand selectivity. Has five ligand binding sides, one in each protomer interface. Each subunit has four transmembrane domains and the transmembrane domains 2 line the channel influencing channel conductance and ion selectivity. Signal sequences guide cotranslational assembly in the ER membrane. Palmitoylation of cysteine residues during assembly influence cell-specific expression on the plasma membrane. N-linked, NH2-terminal glycosylation is required for insertion into the plasma membrane. Phosphorylation of the cytoplasmic loop regulates assembly, expression and function. MW ~290 kD for pentamer.

Gene Ontology: acetylcholine binding (GO:0042166); nicotinic acetylcholine-gated receptor-channel complex (GO:0005892); membrane depolarization (GO:0051899); acetylcholine-gated cation channel activity (GO:0022848); regulation of nitric oxide metabolic process (GO:0080164)

Components:
Chrna7 processed chain (Neuronal acetylcholine receptor subunit alpha-7, UniProt P49582-PRO_0000000368), 5 copies

Ligands: acetylcholine (CHEBI:15355); nicotine (CHEBI:18723)
Evidence: biological system reconstruction evidence based on orthology evidence used in manual assertion (ECO:0005544)
References: PMID 10353988, PMID 19481063, PMID 10627589, PMID 22039094, PMID 19126755, PMID 25460185